Reaction: 100 N-(2-hydroxytetracosanoyl)-(4R)-hydroxysphinganine + 1-Phosphatidyl-myo-inositol = Inositol phosphorylceramide, ceramide-3 (24C), yeast-specific + 1,2-Diacylglycerol, yeast-specific
Not balanced or not checked.
Compounds:
- N-(2-hydroxytetracosanoyl)-(4R)-hydroxysphinganine (MNXM63174; chebi:52373), C42H85NO5, charge 0, SMILES CCCCCCCCCCCCCCCCCCCCCCC(O)C(=O)N[C@@H](CO)[C@H](O)[C@H](O)CCCCCCCCCCCCCC
- 1-Phosphatidyl-myo-inositol (MNXM730340; seedM:cpd11822)
- Inositol phosphorylceramide, ceramide-3 (24C), yeast-specific (MNXM8740; seedM:cpd15247)
- 1,2-Diacylglycerol, yeast-specific (MNXM90149; seedM:cpd15192)

The same reaction in each source database:
- ModelSEED: 0.01 1-Phosphatidyl-myo-inositol + Ceramide-3 Phytosphingosine:n-C24:0OH) = 0.01 1,2-Diacylglycerol, yeast-specific + 0.01 Inositol phosphorylceramide, ceramide-3 (24C), yeast-specific

Names: Inositol phosphorylceramide synthase (ceramide-3, 24C), yeast-specific; IPCS324_SC

Source identifiers: ModelSEED rxn09595
MetaNetX MNXR144669
